One subsystem of Recon3D, a genome-scale metabolic model of Homo sapiens, version 3.01: 45 reactions and 41 genes.

- Uridine-5'-Diphosphate-D-Galactose + Xyl-L-Ser (Protein) -> H+ + Uridine Diphosphate + Gal-Xyl-L-Ser (Protein) in the Golgi apparatus. UDP-D-Galactose:D-Xylose Galactosyltransferase, Golgi Apparatus (EC 2.4.1.133), encoded by B4GALT7. PMID 10438455, 1073568, 12512856.
- Uridine-5'-Diphosphate-D-Galactose + Gal-Xyl-L-Ser (Protein) -> H+ + Uridine Diphosphate + (Gal)2-Xyl-L-Ser (Protein) in the Golgi apparatus. UDP-D-Galactose:Galactosylxylose Galactosyltransferase, Golgi Apparatus (EC 2.4.1.134), encoded by B3GALT6. PMID 11551958, 12512856.
- (Gal)2-Xyl-L-Ser (Protein) + Uridine-5'-Diphosphate-Glucuronate -> H+ + Uridine Diphosphate + Chondroitin Sulfate/Heparan Sulfate Linkage Region (Glca-(Gal)2-Xyl-L-Ser (Protein)) in the Golgi apparatus. UDP-D-Glucuronate:Galactosylgalactosylxylose Glucuronosyltransferase, Golgi Apparatus (EC 2.4.1.135), encoded by B3GAT1 or B3GAT2 or B3GAT1 or B3GAT3. PMID 10783264, 12512856, 12522689, 9506957.
- Uridine-5'-Diphosphate-N-Acetyl-D-Galactosamine + Chondroitin Sulfate/Heparan Sulfate Linkage Region (Glca-(Gal)2-Xyl-L-Ser (Protein)) -> H+ + Uridine Diphosphate + Chondroitin Sulfate Precursor (GalNac-Glca-(Gal)2-Xyl-L-Ser (Protein)) in the Golgi apparatus. UDPgal-Chondroitin Acetylgalactosaminyltransferase I, Golgi (EC 2.4.1.174), encoded by CSGALNACT1 or CSGALNACT2. PMID 11788602, 12163485, 12446672, 12512856.
- 2 3'-Phosphoadenylyl Sulfate + Chondroitin Sulfate Precursor (GalNac-Glca-(Gal)2-Xyl-L-Ser (Protein)) -> 2 H+ + 2 Adenosine 3,5-Bismonophosphate + Chondroitin Sulfate A (GalNac4S-Glca), B (Idoa2S-GalNac4S), And E (GalNac4,6Dis-Glca), Precursor 1 in the Golgi apparatus. Chondroitin 4-Sulfotransferase, Golgi Apparatus (EC 2.8.2.5), encoded by CHST14 or CHST11 or CHST13 or CHST12. PMID 10722746, 10781601, 11056388, 1147079, 12080076, 12512856, 12847091.
- Chondroitin Sulfate A (GalNac4S-Glca), B (Idoa2S-GalNac4S), And E (GalNac4,6Dis-Glca), Precursor 1 + Uridine-5'-Diphosphate-Glucuronate -> H+ + Uridine Diphosphate + Chondroitin Sulfate A (GalNac4S-Glca) And B (Idoa2S-GalNac4S), Precursor 2 in the Golgi apparatus. Chondroitin Glucuronyltransferase Ii, Golgi Apparatus (EC 2.4.1.226), encoded by CHPF2 or (CHPF and CHSY1) or CHSY3. PMID 11514575, 12145278, 12512856, 12716890, 12761225, 12907687. EC 2.4.1.226 NCD
- Uridine-5'-Diphosphate-N-Acetyl-Alpha-D-Glucosamine + Chondroitin Sulfate A (GalNac4S-Glca) And B (Idoa2S-GalNac4S), Precursor 2 -> H+ + Uridine Diphosphate + Chondroitin Sulfate A (GalNac4S-Glca) And B (Idoa2S-GalNac4S), Precursor 3 in the Golgi apparatus. Uridine Diphosphoacetylgalactosamine-Chondroitin Acetylgalactosaminyltransferase Ii, Golgi (EC 2.4.1.175), encoded by (CHPF and CHSY1) or CHSY3 or CSGALNACT2 or CSGALNACT1. PMID 11514575, 11788602, 12163485, 12446672, 12512856, 12716890, 12761225, 12907687.
- Chondroitin Sulfate A (GalNac4S-Glca) And B (Idoa2S-GalNac4S), Precursor 3 -> Chondroitin Sulfate B (Idoa2S-GalNac4S), Precursor 4 in the Golgi apparatus. Chondroitin-Glucuronate 5-Epimerase (EC 5.1.3.19), no gene assigned. PMID 12512856.
- 3'-Phosphoadenylyl Sulfate + Chondroitin Sulfate B (Idoa2S-GalNac4S), Precursor 4 -> H+ + Adenosine 3,5-Bismonophosphate + Chondroitin Sulfate B (Idoa2S-GalNac4S), Precursor 5 in the Golgi apparatus. Chondroitin 4-Sulfotransferase, Golgi Apparatus (EC 2.8.2.5), encoded by CHST13 or CHST14 or CHST11 or CHST12. PMID 10722746, 10781601, 11056388, 1147079, 12080076, 12512856, 12847091.
- 3'-Phosphoadenylyl Sulfate + Chondroitin Sulfate B (Idoa2S-GalNac4S), Precursor 5 -> H+ + Chondroitin Sulfate B / Dermatan Sulfate (Idoa2S-GalNac4S) Proteoglycan + Adenosine 3,5-Bismonophosphate in the Golgi apparatus. Uronyl 2-Sulfotransferase, Golgi, encoded by UST. PMID 10187838, 12512856. EC 2.8.2- NCD
- 3'-Phosphoadenylyl Sulfate + Chondroitin Sulfate A (GalNac4S-Glca) And B (Idoa2S-GalNac4S), Precursor 3 -> H+ + Chondroitin Sulfate A (GalNac4S-Glca) Proteoglycan + Adenosine 3,5-Bismonophosphate in the Golgi apparatus. Chondroitin 4-Sulfotransferase, Golgi Apparatus (EC 2.8.2.5), encoded by CHST14 or CHST11 or CHST13 or CHST12. PMID 10722746, 10781601, 11056388, 1147079, 12080076, 12512856, 12847091.
- 2 3'-Phosphoadenylyl Sulfate + Chondroitin Sulfate A (GalNac4S-Glca), B (Idoa2S-GalNac4S), And E (GalNac4,6Dis-Glca), Precursor 1 -> 2 H+ + 2 Adenosine 3,5-Bismonophosphate + Chondroitin Sulfate E (GalNac4,6Dis-Glca), Precursor 2 in the Golgi apparatus. Chondroitin 6-Sulfotransferase, Golgi Apparatus (EC 2.8.2.17), encoded by CHST7. PMID 10781596, 10913333, 10956661, 12512856, 9883891.
- Uridine-5'-Diphosphate-Glucuronate + Chondroitin Sulfate E (GalNac4,6Dis-Glca), Precursor 2 -> H+ + Uridine Diphosphate + Chondroitin Sulfate E (GalNac4,6Dis-Glca), Precursor 3 in the Golgi apparatus. Chondroitin Glucuronyltransferase Ii, Golgi Apparatus (EC 2.4.1.226), encoded by CHPF2 or (CHPF and CHSY1) or CHSY3. PMID 11514575, 12145278, 12512856, 12716890, 12761225, 12907687. EC 2.4.1.226 NCD
- Uridine-5'-Diphosphate-N-Acetyl-Alpha-D-Glucosamine + Chondroitin Sulfate E (GalNac4,6Dis-Glca), Precursor 3 -> H+ + Uridine Diphosphate + Chondroitin Sulfate E (GalNac4,6Dis-Glca), Precursor 4 in the Golgi apparatus. Uridine Diphosphoacetylgalactosamine-Chondroitin Acetylgalactosaminyltransferase Ii, Golgi (EC 2.4.1.175), encoded by (CHPF and CHSY1) or CHSY3 or CSGALNACT2 or CSGALNACT1. PMID 11514575, 11788602, 12163485, 12446672, 12512856, 12716890, 12761225, 12907687.
- 3'-Phosphoadenylyl Sulfate + Chondroitin Sulfate E (GalNac4,6Dis-Glca), Precursor 4 -> H+ + Adenosine 3,5-Bismonophosphate + Chondroitin Sulfate E (GalNac4,6Dis-Glca), Precursor 5A in the Golgi apparatus. Chondroitin 4-Sulfotransferase, Golgi Apparatus (EC 2.8.2.5), encoded by CHST14 or CHST11 or CHST13 or CHST12. PMID 10722746, 10781601, 11056388, 1147079, 12080076, 12512856, 12847091.
- 3'-Phosphoadenylyl Sulfate + Chondroitin Sulfate E (GalNac4,6Dis-Glca), Precursor 5A -> H+ + Chondroitin Sulfate E (GalNac4,6Dis-Glca) Proteoglycan + Adenosine 3,5-Bismonophosphate in the Golgi apparatus. Chondroitin 6-Sulfotransferase, Golgi Apparatus (EC 2.8.2.17), encoded by CHST7. PMID 10781596, 10913333, 10956661, 12512856, 9883891.
- 3'-Phosphoadenylyl Sulfate + Chondroitin Sulfate E (GalNac4,6Dis-Glca), Precursor 4 -> H+ + Adenosine 3,5-Bismonophosphate + Chondroitin Sulfate E (GalNac4,6Dis-Glca), Precursor 5B in the Golgi apparatus. Chondroitin 6-Sulfotransferase, Golgi Apparatus (EC 2.8.2.17), encoded by CHST3 or CHST7. PMID 10781596, 10913333, 10956661, 12512856, 8991509, 9714738, 9883891.
- 3'-Phosphoadenylyl Sulfate + Chondroitin Sulfate E (GalNac4,6Dis-Glca), Precursor 5B -> H+ + Chondroitin Sulfate E (GalNac4,6Dis-Glca) Proteoglycan + Adenosine 3,5-Bismonophosphate in the Golgi apparatus. Chondroitin 4-Sulfotransferase, Golgi Apparatus (EC 2.8.2.5), no gene assigned. PMID 10781601, 12512856.
- 2 3'-Phosphoadenylyl Sulfate + Chondroitin Sulfate Precursor (GalNac-Glca-(Gal)2-Xyl-L-Ser (Protein)) -> 2 H+ + 2 Adenosine 3,5-Bismonophosphate + Chondroitin Sulfate C (GalNac6S-Glca) And D (GlcNac6S-Glca2S), Precursor 1 in the Golgi apparatus. Chondroitin 6-Sulfotransferase, Golgi Apparatus (EC 2.8.2.17), encoded by CHST3 or CHST7. PMID 10781596, 10913333, 10956661, 12512856, 8991509, 9714738, 9883891.
- Uridine-5'-Diphosphate-Glucuronate + Chondroitin Sulfate C (GalNac6S-Glca) And D (GlcNac6S-Glca2S), Precursor 1 -> H+ + Uridine Diphosphate + Chondroitin Sulfate C (GalNac6S-Glca), Precursor 2 in the Golgi apparatus. Chondroitin Glucuronyltransferase Ii, Golgi Apparatus (EC 2.4.1.226), encoded by CHPF2 or (CHPF and CHSY1) or CHSY3. PMID 11514575, 12145278, 12512856, 12716890, 12761225, 12907687. EC 2.4.1.226 NCD
- Uridine-5'-Diphosphate-N-Acetyl-Alpha-D-Glucosamine + Chondroitin Sulfate C (GalNac6S-Glca), Precursor 2 -> H+ + Uridine Diphosphate + Chondroitin Sulfate C (GalNac6S-Glca), Precursor 3 in the Golgi apparatus. Uridine Diphosphoacetylgalactosamine-Chondroitin Acetylgalactosaminyltransferase Ii, Golgi (EC 2.4.1.175), encoded by (CHPF and CHSY1) or CHSY3 or CSGALNACT2 or CSGALNACT1. PMID 11514575, 11788602, 12163485, 12446672, 12512856, 12716890, 12761225, 12907687.
- 3'-Phosphoadenylyl Sulfate + Chondroitin Sulfate C (GalNac6S-Glca), Precursor 3 -> H+ + Chondroitin Sulfate C (GalNac6S-Glca) Proteoglycan + Adenosine 3,5-Bismonophosphate in the Golgi apparatus. Chondroitin 6-Sulfotransferase, Golgi Apparatus (EC 2.8.2.17), encoded by CHST3 or CHST7. PMID 10781596, 10913333, 10956661, 12512856, 8991509, 9714738, 9883891.
- 3'-Phosphoadenylyl Sulfate + Chondroitin Sulfate C (GalNac6S-Glca) And D (GlcNac6S-Glca2S), Precursor 1 -> H+ + Adenosine 3,5-Bismonophosphate + Chondroitin Sulfate D (GlcNac6S-Glca2S) Precursor 2 in the Golgi apparatus. Chondroitin 2-Sulfotransferase, Golgi, encoded by UST. PMID 10187838, 12512856. EC 2.8.2- NCD
- Uridine-5'-Diphosphate-Glucuronate + Chondroitin Sulfate D (GlcNac6S-Glca2S) Precursor 2 -> H+ + Uridine Diphosphate + Chondroitin Sulfate D (GlcNac6S-Glca2S), Precursor 3 in the Golgi apparatus. Chondroitin Glucuronyltransferase Ii, Golgi Apparatus (EC 2.4.1.226), encoded by CHPF2 or (CHPF and CHSY1) or CHSY3. PMID 11514575, 12145278, 12512856, 12716890, 12761225, 12907687. EC 2.4.1.226 NCD
- Uridine-5'-Diphosphate-N-Acetyl-Alpha-D-Glucosamine + Chondroitin Sulfate D (GlcNac6S-Glca2S), Precursor 3 -> H+ + Uridine Diphosphate + Chondroitin Sulfate D (GlcNac6S-Glca2S), Precursor 4 in the Golgi apparatus. Uridine Diphosphoacetylgalactosamine-Chondroitin Acetylgalactosaminyltransferase Ii, Golgi (EC 2.4.1.175), encoded by (CHPF and CHSY1) or CHSY3 or CSGALNACT2 or CSGALNACT1. PMID 11514575, 11788602, 12163485, 12446672, 12512856, 12716890, 12761225, 12907687.
- 3'-Phosphoadenylyl Sulfate + Chondroitin Sulfate D (GlcNac6S-Glca2S), Precursor 4 -> H+ + Adenosine 3,5-Bismonophosphate + Chondroitin Sulfate D (GlcNac6S-Glca2S), Precursor 5 in the Golgi apparatus. Chondroitin 6-Sulfotransferase, Golgi Apparatus (EC 2.8.2.17), encoded by CHST3 or CHST7. PMID 10781596, 10913333, 10956661, 12512856, 8991509, 9714738, 9883891.
- 3'-Phosphoadenylyl Sulfate + Chondroitin Sulfate D (GlcNac6S-Glca2S), Precursor 5 -> H+ + Chondroitin Sulfate D (GlcNac6S-Glca2S) Proteoglycan + Adenosine 3,5-Bismonophosphate in the Golgi apparatus. Chondroitin 2-Sulfotransferase, Golgi (EC 2.3.1.21), encoded by UST. PMID 10187838, 12512856. EC 2.8.2- NCD
- 2 3'-Phosphoadenylyl Sulfate + Chondroitin Sulfate C (GalNac6S-Glca) And D (GlcNac6S-Glca2S), Precursor 1 -> 2 H+ + 2 Adenosine 3,5-Bismonophosphate + Chondroitin Sulfate E (GalNac4,6Dis-Glca), Precursor 2 in the Golgi apparatus. Chondroitin 4-Sulfotransferase, Golgi Apparatus (EC 2.8.2.5), no gene assigned. PMID 10781601, 12512856.
- Uridine-5'-Diphosphate-N-Acetyl-Alpha-D-Glucosamine + Chondroitin Sulfate/Heparan Sulfate Linkage Region (Glca-(Gal)2-Xyl-L-Ser (Protein)) -> H+ + Uridine Diphosphate + Heparan Sulfate, Precursor 1 in the Golgi apparatus. Alpha-N-Acetylglucosaminyltransferase I, Golgi Apparatus (EC 2.4.1.223), encoded by EXTL3 or EXTL2. PMID 10318803, 11390981, 12512855, 9450183, 9473480, 9479495. EC 2.4.1.223 NCD
- Uridine-5'-Diphosphate-Glucuronate + Heparan Sulfate, Precursor 1 -> H+ + Uridine Diphosphate + Heparan Sulfate, Precursor 2 in the Golgi apparatus. Heparan Glucuronyltransferase Ii (EC 2.4.1.225), encoded by (EXT1 and EXT2) or (EXT1 and EXT2). PMID 10639137, 10679296, 7550340, 8782816, 9620772, 9756849. EC 2.4.1.225 NCD
- Uridine-5'-Diphosphate-N-Acetyl-Alpha-D-Glucosamine + Heparan Sulfate, Precursor 2 -> H+ + Uridine Diphosphate + GlcNac-Glca-GlcNac-Glca-Gal-Gal-Xyl-L-Ser (Protein) in the Golgi apparatus. Alpha-N-Acetylglucosaminyltransferase Ii (EC 2.4.1.224), encoded by (EXT1 and EXT2) or EXTL3 or (EXT1 and EXT2) or EXTL1. PMID 10639137, 10679296, 11390981, 12512855, 7550340, 8782816, 9037597, 9473480, 9479495, 9620772, 9756849. EC 2.4.1.224 NCD
- Uridine-5'-Diphosphate-Glucuronate + GlcNac-Glca-GlcNac-Glca-Gal-Gal-Xyl-L-Ser (Protein) -> H+ + Uridine Diphosphate + Glca-GlcNac-Glca-GlcNac-Glca-Gal-Gal-Xyl-L-Ser (Protein) in the Golgi apparatus. Heparan Glucuronyltransferase Ii (EC 2.4.1.225), encoded by (EXT1 and EXT2) or (EXT1 and EXT2). PMID 10639137, 10679296, 7550340, 8782816, 9620772, 9756849. EC 2.4.1.225 NCD
- Uridine-5'-Diphosphate-N-Acetyl-Alpha-D-Glucosamine + Glca-GlcNac-Glca-GlcNac-Glca-Gal-Gal-Xyl-L-Ser (Protein) -> H+ + Uridine Diphosphate + (GlcNac-Glca)2-GlcNac-Glca-Gal-Gal-Xyl-L-Ser (Protein) in the Golgi apparatus. Alpha-N-Acetylglucosaminyltransferase Ii (EC 2.4.1.224), encoded by (EXT1 and EXT2) or EXTL3 or (EXT1 and EXT2) or EXTL1. PMID 10639137, 10679296, 11390981, 12512855, 7550340, 8782816, 9037597, 9473480, 9479495, 9620772, 9756849. EC 2.4.1.224 NCD
- Uridine-5'-Diphosphate-Glucuronate + (GlcNac-Glca)2-GlcNac-Glca-Gal-Gal-Xyl-L-Ser (Protein) -> H+ + Uridine Diphosphate + Glca-(GlcNac-Glca)2-GlcNac-Glca-Gal-Gal-Xyl-L-Ser (Protein) in the Golgi apparatus. Heparan Glucuronyltransferase Ii (EC 2.4.1.225), encoded by (EXT1 and EXT2) or (EXT1 and EXT2). PMID 10639137, 10679296, 7550340, 8782816, 9620772, 9756849. EC 2.4.1.225 NCD
- Uridine-5'-Diphosphate-N-Acetyl-Alpha-D-Glucosamine + Glca-(GlcNac-Glca)2-GlcNac-Glca-Gal-Gal-Xyl-L-Ser (Protein) -> H+ + Uridine Diphosphate + (GlcNac-Glca)3-GlcNac-Glca-Gal-Gal-Xyl-L-Ser (Protein) in the Golgi apparatus. Alpha-N-Acetylglucosaminyltransferase Ii (EC 2.4.1.224), encoded by (EXT1 and EXT2) or EXTL3 or (EXT1 and EXT2) or EXTL1. PMID 10639137, 10679296, 11390981, 12512855, 7550340, 8782816, 9037597, 9473480, 9479495, 9620772, 9756849. EC 2.4.1.224 NCD
- Uridine-5'-Diphosphate-Glucuronate + (GlcNac-Glca)3-GlcNac-Glca-Gal-Gal-Xyl-L-Ser (Protein) -> H+ + Uridine Diphosphate + Glca-(GlcNac-Glca)3-GlcNac-Glca-Gal-Gal-Xyl-L-Ser (Protein) in the Golgi apparatus. Heparan Glucuronyltransferase Ii (EC 2.4.1.225), encoded by (EXT1 and EXT2) or (EXT1 and EXT2). PMID 10639137, 10679296, 7550340, 8782816, 9620772, 9756849. EC 2.4.1.225 NCD
- Uridine-5'-Diphosphate-N-Acetyl-Alpha-D-Glucosamine + Glca-(GlcNac-Glca)3-GlcNac-Glca-Gal-Gal-Xyl-L-Ser (Protein) -> H+ + Uridine Diphosphate + (GlcNac-Glca)4-GlcNac-Glca-Gal-Gal-Xyl-L-Ser (Protein) in the Golgi apparatus. Alpha-N-Acetylglucosaminyltransferase Ii (EC 2.4.1.224), encoded by (EXT1 and EXT2) or EXTL3 or (EXT1 and EXT2) or EXTL1. PMID 10639137, 10679296, 11390981, 12512855, 7550340, 8782816, 9037597, 9473480, 9479495, 9620772, 9756849. EC 2.4.1.224 NCD
- 4 H2O + 4 3'-Phosphoadenylyl Sulfate + (GlcNac-Glca)4-GlcNac-Glca-Gal-Gal-Xyl-L-Ser (Protein) -> 4 H+ + 4 Acetate + 4 Adenosine 3,5-Bismonophosphate + (Glcn2S-Glca)4-GlcNac-Glca-Gal-Gal-Xyl-L-Ser (Protein) in the Golgi apparatus. GlcNac N-Deacetylase / N-Sulfotransferase (EC 2.4.1.226), encoded by NDST4 or NDST1 or NDST3 or NDST2. PMID 11087757, 12634318, 7601448, 9230113, 9601056, 9915799.
- (Glcn2S-Glca)4-GlcNac-Glca-Gal-Gal-Xyl-L-Ser (Protein) -> (Glcn2S-Idoa-Glcn2S-Glca)2-GlcNac-Glca-Gal-Gal-Xyl-L-Ser (Protein) in the Golgi apparatus. Heparosan-N-Sulfate-Glucuronate 5-Epimerase (EC 5.1.3.17), encoded by GLCE. PMID 11274177, 11279150, 12512855, 14718527.
- 2 3'-Phosphoadenylyl Sulfate + (Glcn2S-Idoa-Glcn2S-Glca)2-GlcNac-Glca-Gal-Gal-Xyl-L-Ser (Protein) -> 2 H+ + 2 Adenosine 3,5-Bismonophosphate + Glcn2S-Idoa-Glcn2S-Glca2S-Glcn2S-Idoa2S-Glcn2S-Glca-GlcNac-Glca-Gal-Gal-Xyl-L-Ser (Protein) in the Golgi apparatus. Uronyl 2-Sulfotransferase, Golgi, encoded by HS2ST1. PMID 10187838, 10677367, 12512855, 9455484. EC 2.8.2- NCD
- 3 3'-Phosphoadenylyl Sulfate + Glcn2S-Idoa-Glcn2S-Glca2S-Glcn2S-Idoa2S-Glcn2S-Glca-GlcNac-Glca-Gal-Gal-Xyl-L-Ser (Protein) -> 3 H+ + 3 Adenosine 3,5-Bismonophosphate + Glcn2S-Idoa-Glcn2,6Dis-Glca2S-Glcn2,6Dis-Idoa2S-Glcn2,6Dis-Glca-GlcNac-Glca-Gal-Gal-Xyl-L-Ser (Protein) in the Golgi apparatus. Heparan Sulfate 6-Sulfotransferase, Golgi Apparatus, encoded by HS6ST3 or HS6ST1 or HS6ST2 or HS6ST2. PMID 12492399, 12512855, 14702039, 9535912. EC 2.8.2.- NCD
- 3'-Phosphoadenylyl Sulfate + Glcn2S-Idoa-Glcn2,6Dis-Glca2S-Glcn2,6Dis-Idoa2S-Glcn2,6Dis-Glca-GlcNac-Glca-Gal-Gal-Xyl-L-Ser (Protein) -> H+ + Adenosine 3,5-Bismonophosphate + Heparan Sulfate, Precursor 14 in the Golgi apparatus. Heparin-Glucosamine 3-O-Sulfotransferase (EC 2.8.2.23), encoded by HS3ST1 or HS3ST4 or HS3ST5. PMID 12138164, 12512855, 12740361, 9346953, 9988767.
- 3'-Phosphoadenylyl Sulfate + Heparan Sulfate, Precursor 14 -> H+ + Adenosine 3,5-Bismonophosphate + Heparan Sulfate, Precursor 15 in the Golgi apparatus. Heparin-Glucosamine 3-O-Sulfotransferase (EC 2.8.2.23), encoded by HS3ST2 or HS3ST4 or HS3ST5. PMID 12138164, 12512855, 12740361, 9988767, 9988768.
- 3'-Phosphoadenylyl Sulfate + Heparan Sulfate, Precursor 15 -> H+ + Adenosine 3,5-Bismonophosphate + Heparan Sulfate Proteoglycan in the Golgi apparatus. Heparin-Glucosamine 3-O-Sulfotransferase (EC 2.8.2.23), encoded by HS3ST4 or HS3ST3A1 or HS3ST3B1 or HS3ST6. PMID 10608887, 12512855, 15303968, 9346953, 9988768.
- Uridine-5'-Diphosphate-Alpha-D-Xylose + Protein-Linked Serine Residue (Glycosaminoglycan Attachment Site) -> H+ + Uridine Diphosphate + Xyl-L-Ser (Protein) in the endoplasmic reticulum. UDP-Xylose:Protein Xylosyltransferase, Endoplasmic Reticulum (EC 2.4.2.26), encoded by XYLT1 or XYLT2. PMID 11087729, 11099377, 12512856, 8496172.

Genes: CSGALNACT1, CSGALNACT2, CHPF, CHSY1, CHSY3, B3GALT6, B4GALT7, GLCE, CHPF2, EXT1, EXT2, B3GAT1, B3GAT2, B3GAT3, NDST4, NDST1, NDST3, NDST2, EXTL3, EXTL2, EXTL1, UST, HS2ST1, HS3ST1, HS3ST4, HS3ST5, HS3ST2, HS3ST3A1, HS3ST3B1, HS3ST6, CHST14, CHST11, CHST13, CHST12, CHST3, CHST7, HS6ST3, HS6ST1, HS6ST2, XYLT1, XYLT2

Subsystem: Chondroitin synthesis